ALG14 (Homo sapiens): relations recorded in Comparative Toxicogenomics Database
Pathway Commons computed the links between genes from records about chemicals. Many just mean that two genes share a chemical or a treatment in the cited papers.

ALG14 has its expression controlled by INS [PMID 28628672].
ALG14 is affected by (-)-epigallocatechin 3-gallate [PMID 22079256]; 2,2',5,5'-tetrachlorobiphenyl [PMID 36804509]; 3-isobutyl-1-methyl-7H-xanthine [PMID 28628672]; 4,4'-sulfonyldiphenol [PMID 28628672, 30616060]; Arsenic [PMID 32525701]; CGP 52608 [PMID 28238834]; Lactic Acid [PMID 30851411]; aflatoxin B1 [PMID 21641981]; all-trans-retinoic acid [PMID 33167477]; aristolochic acid A [PMID 33212167]; benzo[a]pyrene [PMID 20064835, 20106945, 21632981, 26238291]; bisphenol A [PMID 29275510, 30816183, 34947998]; cadmium atom [PMID 35301059]; cisplatin [PMID 27392435, 27594783]; copper(II) oxide [PMID 25470785]; copper(II) sulfate [PMID 19549813]; cyclosporin A [PMID 25562108]; dexamethasone [PMID 28628672]; dicrotophos [PMID 28302478]; ethyl methanesulfonate [PMID 23649840]; formaldehyde [PMID 23649840]; indometacin [PMID 28628672]; methotrexate [PMID 24449571]; paracetamol [PMID 21420995, 26690555, 29067470]; phenobarbital [PMID 19159669].
ALG14 is affected by potassium chromate [PMID 22079256]; quercetin [PMID 21632981]; sunitinib [PMID 31533062]; urethane [PMID 28818685]; valproic acid [PMID 29154799].
ALG14 is in a complex with RORA.